Text mining of the figure suggests these Homo sapiens genes: COMP, SCRIB, SRC, CSK, MYC

Caption: A schematic showing some major pathways implicated in cancer progression using Drosophila studies. Mechanisms of tumor cell behavior, like cell competition (cell comp.) and compensatory proliferation (comp. prolif.), were also first characterized in flies. Signal from the cell surface receptors to Hippo pathway depicted with an arrow.
Paper: Drosophila Cancer Models. Vivek A. Rudrapatna, et al. Dev Dyn. ;241(1):107-118. PMC3677821, Fig. 2
Pathway figure: Schematic showing some major pathways implicated in cancer progression using Drosophila studies
